Pathway figure: p62 (SQSTM1) as a mediator of several pathways
Paper: p62 /SQSTM1 coding plasmid prevents age related macular degeneration in a rat model. Nataliya G. Kolosova, et al. Aging (Albany NY). 2018 Aug;10(8):2136-2147. PMC6128417, F6
Possible Homo sapiens genes, matched automatically to the figure's text: RELB, NFKB2, REL, NFKB1, RELA

Caption: p62 (SQSTM1) as a mediator of several pathways. Anti-inflammatory effect of p62 can be mediated via inhibition of NF-kB pathway as well as antioxidant response and clearance of damaged proteins/organelles (e.g., mitochondria) [–].
